One subsystem of Sco-GEM, a genome-scale metabolic model of Streptomyces coelicolor A3(2): 2 reactions.
The model file names no subsystems; reactions are grouped by the subsystem or pathway that their identifiers have in BiGG, VMH, KEGG or MetaCyc, so a group may be only a fragment of its pathway.

- 2 Farnesyl diphosphate => Diphosphate + Presqualene diphosphate in the cytoplasm. farnesyl-diphosphate:farnesyl-diphosphate farnesyltransferase (EC 2.5.1.21), no gene assigned.
- H+ + NADPH + Presqualene diphosphate => NADP+ + Diphosphate + Squalene in the cytoplasm. presqualene-diphosphate diphosphate-lyase (reducing, squalene-forming) (EC 2.5.1.21), no gene assigned.

Subsystem: Steroid biosynthesis